Caption: Mechanisms of HGF induced cellular responses in endothelial cells. Panel A-HGF in the absence of ECM molecules can activate the Map kinase pathway through the Met receptor tyrosine kinase leading to a proliferative response. Panel B-HGF and co-stimulation with collagen induces activation of both the Map kinase and PI-3 kinase pathways through an unknown mechanism presumably through integrin ligation, which is Ras independent. Panel C-HGF-FN (and by analogy HGF-VN) complexes promote enhanced cellular responses by promoting the association of integrins with the Met receptor leading to the recruitment and enhanced activation of Ras, Erk 1/2 kinases and PI-3 kinase promoting both elevated proliferative and migratory responses.
Paper: Novel hepatocyte growth factor (HGF) binding domains on fibronectin and vitronectin coordinate a distinct and amplified Met-integrin induced signalling pathway in endothelial cells. Salman Rahman, et al. BMC Cell Biol. 2005;6:8-8. PMC553973, F9
Pathway figure: HGF induced cellular responses in endothelial cells
